# References for The Sculpted Ion Conducting Beta Barrel-NanoPore (SIC-BB-NP) Family (TC 1.D.252)

Berhanu, S., S. Majumder, T. Müntener, J. Whitehouse, C. Berner, A.K. Bera, A. Kang, B. Liang, N. Khan, B. Sankaran, L.K. Tamm, D.J. Brockwell, S. Hiller, S.E. Radford, D. Baker, and A.A. Vorobieva. (2024). Sculpting conducting nanopore size and shape through de novo protein design. Science 385: 282-288.